# fat storage-inducing transmembrane protein 1
KEGG ortholog K28099
Symbol: FITM1

Functional classification
* KEGG Orthology (KO) > Brite Hierarchies > Protein families: genetic information processing > Membrane trafficking
* Membrane trafficking > Others > Specific organelles associated proteins > Lipid droplets

Genes in model organisms
* Homo sapiens (human): FITM1
* Mus musculus (house mouse): Fitm1
* Rattus norvegicus (rat): Fitm1
* Danio rerio (zebrafish): fitm1l

Cross-references
* GO: 0010945 0017129 0019992
* TC: 9.B.287.1

References
* Yawata M et al. Nucleotide sequence analysis of the approximately 35-kb segment containing interferon-gamma-inducible mouse proteasome activator genes. Immunogenetics 53:119-29 (2001) PMID:11345588
